akirin-2
KEGG ortholog K28474
Symbol: AKIRIN2

## Genes in model organisms
  Homo sapiens (human): AKIRIN2
  Drosophila melanogaster (fruit fly): akirin
